# The Tube-forming Protein in the Mycobacterial Envelop (TiME) Family (TC 1.B.167)

Transporter Classification Database family. Class 1: Channels/Pores; subclass 1.B: β-Barrel Porins.

The Tube-forming Protein in the Mycobacterial Envelop (TiME) Family

Tuberculosis-causing mycobacteria have thick cell-wall and capsule layers. Protein secretion across these barriers depends on a specialized protein secretion system. Cai et al. 2021 showed that Mycobacterium tuberculosis Rv3705c and its homologous MSMEG_6251 in Mycobacterium smegmatis are tube-forming proteins in the mycobacterial envelope (TiME). Crystallographic and cryo-EM structures of these two proteins showed that both proteins form rotationally symmetric rings. Two layers of TiME rings pack together in a tail-to-tail manner into a ring-shaped complex, which, in turn, stacks together to form tubes. M. smegmatis TiME was detected mainly in the cell wall and capsule. Knocking out the TiME gene markedly decreased the amount of secreted protein in the M. smegmatis culture medium, and expression of this gene in a knocked-out strain partially restored the level of secreted protein. These structure and functional data thus suggest that TiME forms a protein transport tube across the mycobacterial outer envelope (Cai et al. 2021).

Liu et al. 2024 focused on the model organism Mycolicibacterium smegmatis, which has a cell envelope similar to that of Mycobacterium tuberculosis, as well as the TiME protein secretion tube across the mycobacterial outer envelope. Transcriptome results and analyzes of the protein compositions of a mycobacterial surface envelope, determining that more transporters and porins are induced to complement the deletion of the time gene in M. smegmatis. The TiME protein is essential for nutrient utilization, as demonstrated in the uptake experiments and growth on various monosaccharides or with amino acids as the sole carbon source. Its deletion caused bacteria to be more sensitive to anti-TB drugs and to show a growth defect at an acid pH level, indicating that TiME promotes the survival of M. smegmatis in antibiotic-containing and acidic environments. These results suggest that TiME tubes facilitate bi-directional processes for both protein secretion and nutrient uptake across the mycobacterial outer envelope.(Liu et al. 2024).